The Outer Membrane Porin, PorH (PorH) Family (TC 1.B.59)
========================================================

Transporter Classification Database family. Class 1: Channels/Pores; subclass 1.B: β-Barrel Porins. Superfamily: Outer Membrane Pore-forming Protein V (OMPP-V) Superfamily.

Corynebacterium callunae and Corynebacterium efficiens are close relatives of the glutamate-producing mycolata species Corynebacterium glutamicum. The properties of the pore-forming proteins, extracted by organic solvents, were studied by Hünten et al. (2005a; 2005b). The cell extracts contained channel-forming proteins that formed ion-permeable channels with a single-channel conductance of about 2 to 3 nS in 1 M KCl in a lipid bilayer assay. The corresponding proteins from the first two of these corynebacteria were purified to homogeneity and were named PorH(C.call) and PorH(C.eff). Electrophysiological studies of the channels suggested that they are wide and water-filled. Channels formed by PorH(C.call) are cation-selective, whereas PorH(C.eff) forms slightly anion-selective channels. Purified PorH of C. glutamicum formed cation-selective pores with an average conductance of about 2.5 nS in 1 M KCl when incorporated into an artificial lipid bilayer. All three proteins were partially sequenced and proved to be homologous. PorH(C.call) shows high homology to PorH(C.eff). PorH(C.eff) is encoded in the bacterial chromosome by a gene that is localized within the vicinity of the porA gene of C. efficiens. The porH gene in C. glutamicum is present in a 13 gene operon near porA. These proteins have no signal sequence at their N termini, which suggests they are not exported by the Sec-secretion pathway. The structures of homologues of PorH in the cell wall of corynebacteria have been considered (Hünten et al., 2005a, 2005b).

More recent studies revealed that PorA (1.B.34) and PorH form heterooligomeric pores, and in spite of the earlier reports, they are both required for pore formation (Barth et al. 2010). They comprise the major outer membrane porin in these Corynebacteria, and no other protein is required. However, they are apparently post-translationally modified by mycolic acids (Rath et al. 2011). Although the molecular weight of each subunit is about 5 KDa, the complex has an apparent molecular mass of about 66 KDa, suggesting that it contains about 12 subunits (Schiffler et al. 2007).

PorA and PorH are of about the same size and topology, show substantial sequence similarity with each other, and probably are homologous (T. Su and MH Saier, unpublished observations). In contrast to most outer membrance proteins in Corynebacteria which have signal sequences and beta-barrel structures resembling those of Gram-negative bacteria (Marchand et al. 2012), these small proteins may have strongly amphipathic transmembrane alpha-helical structures (T. Su and MH Saier, unpublished results).